MIBiG BGC0000929: xanthothricin

Organism: Burkholderia glumae (NCBI taxon 337)
Biosynthetic class: other
Locus: EF587764.1
Annotation: completeness unknown, quality questionable.

Compounds
- xanthothricin: C7H7N5O2, 193.0600 Da; SMILES CN1N=CN=C2C(=O)N(C)C(=O)N=C12; database ids npatlas:NPA04485

Genes, in cluster order
- toxR (ABQ88341.1): Lys-R type regulatory protein. predicted role: regulatory
- toxA (ABQ88342.1): methyl transferase. predicted role: biosynthetic, additional; domain order oMT
- toxB (ABQ88343.1): GTP cyclohydrolase II
- toxC (ABQ88344.1): WD repeat protein. predicted role: other
- toxD (ABQ88345.1): hypothetical protein. predicted role: other
- toxE (ABQ88346.1): putative deaminase. predicted role: biosynthetic, additional

References: doi:10.1007/s10327-003-0096-1